Organism: Homo sapiens

Subunits
Peroxiredoxin-1 (PRDX1, UniProt Q06830), EC 1.11.1.15. Involved in redox regulation of the cell. Reduces peroxides with reducing equivalents provided through the thioredoxin system but not from glutaredoxin. May play an important role in eliminating peroxides generated during metabolism. Might participate in the signaling cascades of growth factors and tumor necrosis factor-alpha by regulating the intracellular concentrations of H(2)O(2). Reduces an intramolecular disulfide bond in GDPD5 that gates the ability to GDPD5 to drive postmitotic motor neuron differentiation (By similarity).
Sulfiredoxin-1 (SRXN1, UniProt Q9BYN0), EC 1.8.98.2. Contributes to oxidative stress resistance by reducing cysteine-sulfinic acid formed under exposure to oxidants in the peroxiredoxins PRDX1, PRDX2, PRDX3 and PRDX4. Does not act on PRDX5 or PRDX6. May catalyze the reduction in a multi-step process by acting both as a specific phosphotransferase and a thioltransferase

Enzyme or complex: Sulphiredoxin-peroxiredoxin complex